Automatic matches of the figure's words to Homo sapiens gene names (unchecked): ADIPOQ, CXCL12, RETN, C1D, ADRB3, MGLL, MICE, CFD
Automatic matches of the figure's words to Mus musculus gene names (unchecked): Adipoq, Cxcl12, Retn, C1d, Adrb3, Mgll, Cfd

Caption: Adiponectin is highly expressed by mature bone marrow adipocytes (BMAds) and by a subset of bone marrow stromal progenitor cells. Adiponectin-expressing progenitors overlap with Cxcl12-abundant reticular (CAR) cells and have been more recently termed Adipo-CAR cells or MALPs (marrow adipogenic lineage precursors). Adipoq+ skeletal progenitors are primed to undergo adipogenesis. Consistent with this and likely due also to the high expression and secretion of adiponectin by healthy BMAds, classic depots of bone marrow adipose tissue (BMAT) failed to form in the AdipoqCre+/DTA+ FF mouse. Instead, we observed age-dependent expansion of a BMAd population with reduced expression of adiponectin (Adipoq-/lo) and Cxcl12 (Cxcl12-/lo) in regions of the skeleton such as the diaphysis that are generally devoid of BMAT. FF BMAds were resistant to cold challenge and β3-adrenergic stimulation and had decreased expression of β3-adrenergic receptors and monoacylglycerol lipase (Mgll), suggesting that these cells have decreased capacity to serve as a local fuel source for surrounding hematopoietic and osteogenic cells. We hypothesize that these ectopic BMAds originate from progenitors including the peri-arteriolar Osteo-CAR population, similar to previous work showing that Adipo-CAR cells are capable of undergoing osteogenic differentiation with age and after acute injury. We propose that expansion of this BMAd population is a conserved adaptation with age and in states of metabolic stress and, furthermore, that this is a unique adaptation of the bone marrow that is not present in peripheral adipose depots. Functionally, decreases in stromal and BMAd-derived Cxcl12 may contribute to decreased focal support of hematopoiesis, helping to explain the well-defined pattern of bone marrow atrophy and BMAd expansion that occurs with age and disease.
Paper: A bone-specific adipogenesis pathway in fat-free mice defines key origins and adaptations of bone marrow adipocytes with age and disease. Xiao Zhang, et al. eLife. 2021;10:e66275. PMC8412938, F10
Pathway figure: Summary model
